Succinyl-CoA ligase

Organism: Homo sapiens

Subunits:
Succinyl-CoA ligase [ADP/GDP-forming] subunit alpha, mitochondrial (SUCLG1, UniProt P53597), EC 6.2.1.4; 6.2.1.5. Catalyzes the ATP- or GTP-dependent ligation of succinate and CoA to form succinyl-CoA. The nature of the beta subunit determines the nucleotide specificity (By similarity).
Succinyl-CoA ligase [GDP-forming] subunit beta, mitochondrial (SUCLG2, UniProt Q96I99), EC 6.2.1.4. Catalyzes the GTP-dependent ligation of succinate and CoA to form succinyl-CoA (By similarity).

Reactions catalysed:
Succinyl-CoA + Phosphate + Guanosine diphosphate <=> Succinic acid + Coenzyme A + Guanosine triphosphate